Curated chemical-gene interactions, Comparative Toxicogenomics Database
Organism: Homo sapiens

Effects on cell and tissue processes:
- the compound results in decreased cellular metabolic process, in HeLa Cells (PMID 33159585)
- the compound results in decreased cellular metabolic process, in Caco-2 Cells (PMID 33159585)
- the compound results in decreased cellular metabolic process, in Cell Line, Transformed (PMID 33159585)

Compound: orange oil (MeSH C087245)
